Rdh13 (MGI:MGI:1918732)
Organism: Mus musculus
Type: Gene Ontology causal activity model

Annotated activities:
- Rdh13 acts causally upstream of or within response to high light intensity [mutant phenotype: PMID 22605914]
- Rdh13 acts causally upstream of or within eye photoreceptor cell development [mutant phenotype: PMID 22605914]
- Rdh13 acts causally upstream of or within retina layer formation [mutant phenotype: PMID 22605914]
Other statements:
- Rdh13 (located in mitochondrion) [high throughput direct assay: PMID 18614015]